mmu-miR-3090-3p
Mus musculus, miRTarBase

Content: experimentally tested microRNA to target interactions; genes are those of the organism named

Weak evidence from HITS-CLIP, PMID 21258322 (19):
- Cbln3 (cerebellin 3 precursor protein)
- Mrpl45 (mitochondrial ribosomal protein L45)
- Man2a2 (mannosidase 2, alpha 2)
- Ddx51 (DEAD box helicase 51)
- Glrx2 (glutaredoxin 2)
- Tmem38b (transmembrane protein 38B)
- Ca9 (carbonic anhydrase 9)
- Ddx27 (DEAD box helicase 27)
- Tmem278 (transmembrane protein 278)
- Mrpl35 (mitochondrial ribosomal protein L35)
- Prdx1 (peroxiredoxin 1)
- Lyrm9 (LYR motif containing 9)
- Mrpl11 (mitochondrial ribosomal protein L11)
- Kif3a (kinesin family member 3A)
- Nr5a2 (nuclear receptor subfamily 5, group A, member 2)
- Crkl (Crk like proto-oncogene, adaptor protein)
- Hbp1 (high mobility group box transcription factor 1)
- Mylk2 (myosin, light polypeptide kinase 2, skeletal muscle)
- Dcaf4 (DDB1 and CUL4 associated factor 4)

Weak evidence from HITS-CLIP, PMID 23142080 (1):
Foxk1

Weak evidence from HITS-CLIP, PMID 25083871 (1):
- Ldlr (low density lipoprotein receptor)
